Phosphatase and tensin homolog (PTEN) is a tumour suppressor gene involved in the regulation of the threonine kinase protein kinase B (PKB/akt) pathway, by dephosphorylating phosphatidylinositol (3,4,5)-triphosphate (PIP3)
Experimental mouse models for hepatocellular carcinoma research. Femke Heindryckx, et al. Int J Exp Pathol. 2009 Aug;90(4):367-386. PMC2741148, F6

Phosphatase and tensin homolog (PTEN) is a tumour suppressor gene involved in the regulation of the threonine kinase protein kinase B (PKB/akt) pathway, by dephosphorylating phosphatidylinositol (3,4,5)-triphosphate (PIP3). The PKB/akt pathway is involved in the regulation of the cell cycle, apoptosis and cell growth.
